myf5 (ZFIN:ZDB-GENE-000616-6)
Organism: Danio rerio
Type: Gene Ontology causal activity model

Annotated activities:
- myf5 acts causally upstream of or within mesoderm development [mutant phenotype: PMID 23992145]
- myf5 acts causally upstream of or within muscle organ development [genetic interaction: PMID 19141670]
- myf5 acts causally upstream of or within skeletal muscle tissue development [mutant phenotype: PMID 19141670]
- myf5 acts causally upstream of or within neural crest cell development [mutant phenotype: PMID 23992145]
- myf5 acts causally upstream of or within striated muscle cell development [genetic interaction: PMID 17517144]
- myf5 acts causally upstream of or within extraocular skeletal muscle development [mutant phenotype: PMID 17007832]
- myf5 acts causally upstream of or within chordate pharyngeal muscle development [mutant phenotype: PMID 17007832]
- myf5 acts causally upstream of or within skeletal muscle fiber development [genetic interaction: PMID 17699609]
Other statements:
- myf5 (located in nucleolus) [direct assay: PMID 16225396]
- myf5 (located in nucleoplasm) [direct assay: PMID 16225396]